# CUE1-UBC7 ubiquitin-conjugating enzyme complex
Organism: Saccharomyces cerevisiae S288C
Complex Portal accession: CPX-2948
Also called: CUE1-UBC7 ubiquitin-conjugating enzyme (E2) complex; UBC7/CUE1 complex
Assembly: Heterodimer

Component of the endoplasmic reticulum-associated protein degradation (ERAD) pathway. UBC7 is a ubiquitin-conjugating enzyme (E2) that functions with endoplasmic reticulum resident ubiquitin ligases (E3s) only if bound to the ER surface by CUE1. UBC7 may also be activated by CUE1.

Gene Ontology: CUE1-UBC7 ubiquitin-conjugating enzyme complex (GO:1990389); ubiquitin-protein transferase activity (GO:0004842); ATP binding (GO:0005524); ubiquitin binding (GO:0043130); ERAD pathway (GO:0036503)

Components:
- CUE1 (Coupling of ubiquitin conjugation to ER degradation protein 1, UniProt P38428), 1 copy
- UBC7 (Ubiquitin-conjugating enzyme E2 7, UniProt Q02159), 1 copy

EC: 6.3.2.19
PDB structures: 4jqu
Evidence: physical interaction evidence used in manual assertion (ECO:0000353); intact:EBI-9206997